# (Gal)1 (GlcNAc)3 (Man)4
KEGG glycan G05372

[Properties]
Mass: 1438.3
Composition: (Gal)1 (GlcNAc)3 (Man)4

[Cross-references]
CCSD
GlyTouCan: G47498FQ
JCGGDB: JCGG-STR011611
